MNXR169738: reaction in the MetaNetX namespace

Reaction: 4-amino-4-deoxy-alpha-L-arabinopyranosyl di-trans,octa-cis-undecaprenyl phosphate (MNXM1365325) + lipid A (MNXM162479) = di-trans,octa-cis-undecaprenyl phosphate (MNXM1372532) + 4-amino-4-deoxy-beta-L-arabinopyranosyl-lipid A (MNXM4486)
Mass and charge balanced.

The same reaction in each source database:
- Rhea 51748: lipid A + 4-amino-4-deoxy-alpha-L-arabinopyranosyl di-trans,octa-cis-undecaprenyl phosphate = 4-amino-4-deoxy-beta-L-arabinopyranosyl-lipid A + di-trans,octa-cis-undecaprenyl phosphate
